Charged-MET-tRNAs (cpd26700) in ModelSEED biochemistry

formula C33H44N12O22P3RS, charge -2; SMILES *OP(=O)([O-])OC[C@H]1O[C@@H](n2ccc(N)nc2=O)[C@H](O)[C@@H]1OP(=O)([O-])OC[C@H]1O[C@@H](n2ccc(N)nc2=O)[C@H](O)[C@@H]1OP(=O)([O-])OC[C@H]1O[C@@H](n2cnc3c(N)ncnc32)[C@H](OC(=O)[C@@H]([NH3+])CCSC)[C@@H]1O

Synonyms: L-methionyl-tRNA; an L-methionyl-[elongator tRNAMet]

MetaCyc Charged-MET-tRNAs

Formed in:
- ATP + L-Methionine + MET-tRNAs <=> PPi + AMP + H+ + Charged-MET-tRNAs (rxn20194, EC 6.1.1.10)
- ATP + L-Methionine + ALA-tRNAs <=> PPi + AMP + H+ + Charged-MET-tRNAs (rxn43522)